ModelSEED biochemistry: reactions without an EC number (Primary Database) (part 68 of 108)

21104 reactions.

H2O + MGDG <=> Carboxylic acid + H+ + long chain acyl-3-O-beta-D-galactosyl-sn-glycerol
  48700, rxn52677; Rhea 48700, 48701, 48702, 48703; not balanced as written (MI:C:-1/O:-1/R:1|CI:1)
O2 + Eicosapentaenoic acid => 12S-HpEPE
  48704, rxn52678; MetaCyc RXN-23475; Rhea 48704, 48705, 48706, 48707
H2O + long chain 1,2-diacyl-3-O-[alpha-D-galactosyl-(1->6)-beta-D-galactosyl]-sn-glycerol <=> Carboxylic acid + H+ + long chain acyl-3-O-[alpha-D-galactosyl-(1->6)-beta-D-galactosyl]-sn-glycerol
  48708, rxn52679; Rhea 48708, 48709, 48710, 48711; not balanced as written (MI:C:-1/O:-1/R:1|CI:1)
H2O2 + 2 H+ + 2 Fe+2 => 2 H2O + 2 Fe+3
  48712, rxn52680; Rhea 48712, 48713, 48714, 48715
13(S)-HPODE => H2O + 13-KODE
  48716, rxn52681; Rhea 48716, 48717, 48718, 48719
NAD + 3,4-dihydroxy-2-methyl-4-farnesyl-3H-quinolin-1-ium-1-olate <=> NADH + H+ + 4-hydroxy-2-methyl-3-oxo-4-farnesyl-3,4-dihydroquinoline-1-oxide
  48728, rxn52682; dG'0 2.2 +/- 0.4 kcal/mol (eQuilibrator); Rhea 48728, 48729, 48730, 48731
H2O + [CysO sulfur-carrier protein]-Gly-NH-CH2-C(O)-S-L-Cys <=> H+ + L-Cysteine + [CysO sulfur-carrier protein]-C-terminal Gly-Gly
  48732, rxn52683; Rhea 48732, 48733, 48734, 48735; not balanced as written (CPDFORMERROR)
O2 + Arachidonate + reduced [NADPH--hemoprotein reductase] <=> H2O + H+ + (18R)-hydroxy-(5Z,8Z,11Z,14Z)-eicosatetraenoate + oxidized [NADPH--hemoprotein reductase]
  48736, rxn52684; Rhea 48736, 48737, 48738, 48739; not balanced as written (CPDFORMERROR)
phosphoserine + Thiocarboxyadenylated-ThiS-Proteins <=> Phosphate + [CysO sulfur-carrier protein]-Gly-NH-CH2-C(O)-S-L-Cys
  48740, rxn52685; Rhea 48740, 48741, 48742, 48743; not balanced as written (CPDFORMERROR)
NADH + H+ + 3-acetyl-3-devinylchlorophyllide a => NAD + 3-devinyl-3-(1-hydroxyethyl)chlorophyllide a
  48764, rxn52686; Rhea 48764, 48765, 48766, 48767
3-deacetyl-3-(1-hydroxyethyl)bacteriochlorophyllide a <=> H2O + 3-deacetyl-3-vinylbacteriochlorophyllide a
  48772, rxn52687; Rhea 48772, 48773, 48774, 48775
O2 + Prostaglandin H2 + reduced [NADPH--hemoprotein reductase] <=> H2O + H+ + 19-hydroxyprostaglandin H2 + oxidized [NADPH--hemoprotein reductase]
  48776, rxn52688; Rhea 48776, 48777, 48778, 48779; not balanced as written (CPDFORMERROR)
GDP-beta-L-fucose + Lc4Cer <=> GDP + H+ + IV2Fuc-Lc4Cer
  48792, rxn52689; Rhea 48792, 48793, 48794, 48795
O2 + prostaglandin H1 + reduced [NADPH--hemoprotein reductase] <=> H2O + H+ + 19-hydroxyprostaglandin H1 + oxidized [NADPH--hemoprotein reductase]
  48796, rxn52690; Rhea 48796, 48797, 48798, 48799; not balanced as written (CPDFORMERROR)
GDP-beta-L-fucose + a neolactoside nLc4Cer <=> GDP + H+ + IV2Fuc-nLc4Cer
  48800, rxn52691; Rhea 48800, 48801, 48802, 48803; not balanced as written (CPDFORMERROR)
O2 + 2 H+ + 5-HETE + Donor-H2 <=> H2O + Sulfur-Acceptors + (5S,11R)-dihydroxy-(6E,8Z,12E,14Z)-eicosatetraenoate
  48804, rxn52692; Rhea 48804, 48805, 48806, 48807; not balanced as written (CI:-2)
O2 + 2 H+ + 5-HETE + Donor-H2 <=> H2O + Sulfur-Acceptors + (5S,15S)-dihydroxy-(6E,8Z,11Z,13E)-eicosatetraenoate
  48808, rxn52693; Rhea 48808, 48809, 48810, 48811; not balanced as written (CI:-2)
O2 + 2 H+ + 5-HETE + Donor-H2 <=> H2O + Sulfur-Acceptors + (5S,15R)-dihydroxy-(6E,8Z,11Z,13E)-eicosatetraenoate
  48812, rxn52694; Rhea 48812, 48813, 48814, 48815; not balanced as written (CI:-2)
O2 + 2 H+ + Docosahexaenoic acid + Donor-H2 <=> H2O + Sulfur-Acceptors + (4Z,7E,10Z,13Z,15Z,17R,19Z)-17-hydroxydocosa 4,7,10,13,15,19-hexaenoate
  48816, rxn52695; Rhea 48816, 48817, 48818, 48819; not balanced as written (CI:-2)
O2 + 2 H+ + Docosahexaenoic acid + Donor-H2 <=> H2O + Sulfur-Acceptors + 13-hydroxy-(4Z,7Z,10Z,14E,16Z,19Z)-docosahexaenoate
  48820, rxn52696; Rhea 48820, 48821, 48822, 48823; not balanced as written (CI:-2)
GDP-beta-L-fucose + Lc4Cer <=> GDP + H+ + a lactoside III(4)-a-Fuc-Lc4Cer
  48824, rxn52697; Rhea 48824, 48825, 48826, 48827
O2 + Arachidonate => 15-hydroperoxy-(5Z,8Z,11Z,13E)-eicosatetraenoate
  48832, rxn52698; Rhea 48832, 48833, 48834, 48835
O2 + 2 H+ + Eicosapentaenoic acid + Donor-H2 <=> H2O + 18R-HEPE + Sulfur-Acceptors
  48836, rxn52699; Rhea 48836, 48837, 48838, 48839; not balanced as written (CI:-2)
O2 + 2 H+ + Eicosapentaenoic acid + Donor-H2 <=> H2O + Sulfur-Acceptors + (15R)-hydroxy-(5Z,8Z,11Z,13E,17Z)-eicosapentaenoate
  48840, rxn52700; Rhea 48840, 48841, 48842, 48843; not balanced as written (CI:-2)
O2 + Arachidonate => 5-hydroperoxy-(6E,8Z,11Z,14Z)-eicosatetraenoate
  48844, rxn52701; Rhea 48844, 48845, 48846, 48847
O2 + Linoleate => 13-hydroperoxy-(9Z,11E)-octadecadienoate
  48848, rxn52702; Rhea 48848, 48849, 48850, 48851
O2 + 2 H+ + Docosapentaenoic acid + Donor-H2 <=> H2O + Sulfur-Acceptors + 13R-hydroxy-(7Z,10Z,14E,16Z,19Z)-docosapentaenoate
  48852, rxn52703; Rhea 48852, 48853, 48854, 48855; not balanced as written (CI:-2)
2 H+ + 15(S)-HPETE + Donor-H2 <=> H2O + 15(S)-HETE + Sulfur-Acceptors
  48856, rxn52704; Rhea 48856, 48857, 48858, 48859; not balanced as written (CI:-2)
O2 + 18-HEPE => (5S)-hydroperoxy-18-hydroxy-(7E,9E,11Z,14Z,16E)-eicosapentaenoate
  48860, rxn52705; Rhea 48860, 48861, 48862, 48863
H2O + 3-O-(N-acetyl-beta-D-glucosaminyl)-L-seryl-[protein] <=> N-Acetyl-D-glucosamine + L-seryl-[protein]
  48876, rxn52706; Rhea 48876, 48877, 48878, 48879; not balanced as written (CPDFORMERROR)
H2O + CO + a_quinone <=> CO2 + H+ + a quinol
  48880, rxn52707; Rhea 48880, 48881, 48882, 48883
NADP + protochlorophyllide a <=> NADPH + H+ + 3,8-divinyl protochlorophyllide a
  48884, rxn52708; Rhea 48884, 48885, 48886, 48887
2 GSH + 13(S)-HPODE => H2O + Oxidized glutathione + 13(S)-HODE
  48888, rxn52709; Rhea 48888, 48889, 48890, 48891
H2O + 3-O-(N-acetyl-beta-D-glucosaminyl)-L-threonyl-[protein] <=> N-Acetyl-D-glucosamine + L-threonyl-[protein]
  48892, rxn52710; Rhea 48892, 48893, 48894, 48895; not balanced as written (CPDFORMERROR)
protochlorophyllide a + 2 oxidized [2Fe-2S]-[ferredoxin] <=> 2 H+ + 3,8-divinyl protochlorophyllide a + 2 reduced [2Fe-2S]-[ferredoxin]
  48896, rxn52711; Rhea 48896, 48897, 48898, 48899; not balanced as written (CPDFORMERROR)
chlorophyllide a + 2 oxidized [2Fe-2S]-[ferredoxin] <=> 2 H+ + 3,8-divinyl chlorophyllide a + 2 reduced [2Fe-2S]-[ferredoxin]
  48900, rxn52712; Rhea 48900, 48901, 48902, 48903; not balanced as written (CPDFORMERROR)
UDP-N-acetylglucosamine + L-seryl-[protein] <=> UDP + H+ + 3-O-(N-acetyl-beta-D-glucosaminyl)-L-seryl-[protein]
  48904, rxn52713; Rhea 48904, 48905, 48906, 48907; not balanced as written (CPDFORMERROR)
UDP-N-acetylglucosamine + L-threonyl-[protein] <=> UDP + H+ + 3-O-(N-acetyl-beta-D-glucosaminyl)-L-threonyl-[protein]
  48908, rxn52714; Rhea 48908, 48909, 48910, 48911; not balanced as written (CPDFORMERROR)
CMP-N-acetylneuraminate + ganglioside GD1a <=> CMP + H+ + ganglioside GT1a
  48912, rxn52715; Rhea 48912, 48913, 48914, 48915
CMP-N-acetylneuraminate + ganglioside GM1b <=> CMP + H+ + ganglioside GD1c
  48916, rxn52716; Rhea 48916, 48917, 48918, 48919
ADP + Phosphate + bacteriochlorophyllide g + 2 oxidized [2Fe-2S]-[ferredoxin] <=> H2O + ATP + H+ + 3,8-divinyl chlorophyllide a + 2 reduced [2Fe-2S]-[ferredoxin]
  48920, rxn52717; Rhea 48920, 48921, 48922, 48923; not balanced as written (CPDFORMERROR)
CMP-N-acetylneuraminate + GM4 <=> CMP + H+ + N-acetyl-alpha-neuraminosyl-(2->8)-N-acetyl-alpha-neuraminosyl-(2->3)-beta-D-galactosyl-(1<->1')-N-acylsphing-4-enine
  48924, rxn52718; Rhea 48924, 48925, 48926, 48927
CMP-N-acetylneuraminate + N-acetyl-alpha-neuraminosyl-(2->3)-beta-D-galactosyl-(1<->1')-ceramide <=> CMP + H+ + N-acetyl-alpha-neuraminosyl-(2->8)-N-acetyl-alpha-neuraminosyl-(2->3)-beta-D-galactosyl-(1<->1')-ceramide
  48928, rxn52719; Rhea 48928, 48929, 48930, 48931
CMP-N-acetylneuraminate + ganglioside GT1b <=> CMP + H+ + ganglioside GQ1b
  48932, rxn52720; Rhea 48932, 48933, 48934, 48935
O2 + 2-Oxoglutarate + L-prolyl-[Skp1 protein] <=> CO2 + Succinate + trans-4-hydroxy-L-prolyl-[Skp1 protein]
  48936, rxn52721; Rhea 48936, 48937, 48938, 48939; not balanced as written (CPDFORMERROR)
H2O + L-Aminoacyl-L-amino acid <=> 2 L-Amino acid
  48940, rxn52722; Rhea 48940, 48941, 48942, 48943
ADP + Phosphate + bacteriochlorophyllide a + 2 oxidized [2Fe-2S]-[ferredoxin] <=> H2O + ATP + H+ + 3-acetyl-3-devinylchlorophyllide a + 2 reduced [2Fe-2S]-[ferredoxin]
  48944, rxn52723; Rhea 48944, 48945, 48946, 48947; not balanced as written (CPDFORMERROR)
ADP + Phosphate + 3-deacetyl-3-(1-hydroxyethyl)bacteriochlorophyllide a + 2 oxidized [2Fe-2S]-[ferredoxin] <=> H2O + ATP + H+ + 3-devinyl-3-(1-hydroxyethyl)chlorophyllide a + 2 reduced [2Fe-2S]-[ferredoxin]
  48948, rxn52724; Rhea 48948, 48949, 48950, 48951; not balanced as written (CPDFORMERROR)
NAD + 14-hydroxy-(4Z,7Z,10Z,12E,16Z,19Z)-docosahexaenoate <=> NADH + H+ + 14-oxo-(4Z,7Z,10Z,12E,16Z,19Z)-docosahexaenoate
  48952, rxn52725; dG'0 6.4 +/- 0.3 kcal/mol (eQuilibrator); Rhea 48952, 48953, 48954, 48955
H2O2 + H+ + I- + Thyroglobulin L-tyrosine <=> 2 H2O + Thyroglobulin 3-Iodotyrosine
  48956, rxn52726; Rhea 48956, 48957, 48958, 48959
H2O2 + H+ + I- + Thyroglobulin 3-Iodotyrosine <=> 2 H2O + Thyroglobulin 3,5-diiodotyrosine
  48960, rxn52727; Rhea 48960, 48961, 48962, 48963
H2O2 + Thyroglobulin 3,5-diiodotyrosine + Thyroglobulin 3-Iodotyrosine <=> 2 H2O + Thyroglobulin aminoacrylate + [thyroglobulin]-3,3',5-triiodo-L-thyronine
  48968, rxn52728; Rhea 48968, 48969, 48970, 48971; not balanced as written (CPDFORMERROR)
O2 + 3,4-dichlorocatechol => 2 H+ + 2,3-dichloro-cis,cis-muconate
  48980, rxn52730; Rhea 48980, 48981, 48982, 48983
NADH + O2 + H+ + Rifampin => H2O + NAD + 2'-N-hydroxyrifampicin
  48988, rxn52731; Rhea 48988, 48989, 48990, 48991
NADH + O2 + H+ + aurachin-C => H2O + NAD + 4-hydroxy-2-methyl-3-oxo-4-farnesyl-3,4-dihydroquinoline-1-oxide
  49000, rxn52732; Rhea 49000, 49001, 49002, 49003
NADPH + O2 + H+ + aurachin-C => H2O + NADP + 4-hydroxy-2-methyl-3-oxo-4-farnesyl-3,4-dihydroquinoline-1-oxide
  49004, rxn52733; Rhea 49004, 49005, 49006, 49007
NADPH + O2 + H+ + aurachin-C => H2O + NADP + 2-hydroxy-1a-methyl-7a-[(2E,6E)-farnesyl]-1a,2-dihydrooxireno[2,3-b]quinolin-7(7aH)-one
  49008, rxn52734; Rhea 49008, 49009, 49010, 49011
NADH + O2 + H+ + aurachin-C => H2O + NAD + 2-hydroxy-1a-methyl-7a-[(2E,6E)-farnesyl]-1a,2-dihydrooxireno[2,3-b]quinolin-7(7aH)-one
  49012, rxn52735; Rhea 49012, 49013, 49014, 49015
O2 + (-)-5'-desmethoxy-yatein + reduced [NADPH--hemoprotein reductase] <=> H2O + H+ + (-)-5'-demethylyatein + oxidized [NADPH--hemoprotein reductase]
  49028, rxn52736; Rhea 49028, 49029, 49030, 49031; not balanced as written (CPDFORMERROR)
O2 + 4'-Demethyldeoxypodophyllotoxin + reduced [NADPH--hemoprotein reductase] <=> H2O + H+ + (-)-4'-demethyl-epipodophyllotoxin + oxidized [NADPH--hemoprotein reductase]
  49032, rxn52737; Rhea 49032, 49033, 49034, 49035; not balanced as written (CPDFORMERROR)
O2 + 2 H+ + 2 Reduced adrenodoxin + 25-hydroxyvitamin D2 <=> H2O + 2 Oxidized adrenodoxin + 1alpha,25-dihydroxyvitamin D2
  49048, rxn52738; Rhea 49048, 49049, 49050, 49051; not balanced as written (CPDFORMERROR)
NADH + O2 + H+ + (7S)-7-(1H-Indol-3-ylmethyl)-6,7-dihydroquinazolino[3,2-a][1,4]benzodiazepine-5,13-dione => H2O + NAD + asperlicin E
  49052, rxn52739; Rhea 49052, 49053, 49054, 49055
NADPH + O2 + H+ + (7S)-7-(1H-Indol-3-ylmethyl)-6,7-dihydroquinazolino[3,2-a][1,4]benzodiazepine-5,13-dione => H2O + NADP + asperlicin E
  49056, rxn52740; Rhea 49056, 49057, 49058, 49059
O2 + H+ + FMNH2 + RH <=> H2O + FMN + Alcohol
  49060, rxn52741; Rhea 49060, 49061, 49062, 49063; not balanced as written (CI:-1)
O2 + 2 H+ + 2 Reduced adrenodoxin + secalciferol <=> H2O + 2 Oxidized adrenodoxin + calcitetrol
  49064, rxn52742; Rhea 49064, 49065, 49066, 49067; not balanced as written (CPDFORMERROR)
O2 + 2 H+ + 2 Reduced adrenodoxin + 25-hydroxy-24-oxocalciol <=> H2O + 2 Oxidized adrenodoxin + (1S)-1,25-dihydroxy-24-oxocalciol
  49068, rxn52743; Rhea 49068, 49069, 49070, 49071; not balanced as written (CPDFORMERROR)
O2 + Matairesinol + reduced [NADPH--hemoprotein reductase] <=> 2 H2O + H+ + ((3R,4R)-4-(2H-1,3-benzodioxol-5-ylmethyl)-3-[(4-hydroxy-3-methoxyphenyl)methyl]oxolan-2-one + oxidized [NADPH--hemoprotein reductase]
  49084, rxn52744; Rhea 49084, 49085, 49086, 49087; not balanced as written (CPDFORMERROR)
H2O + 1-Palmitoylglycerol 3-phosphate => H+ + Glycerol-3-phosphate + Palmitate
  49092, rxn52745; Rhea 49092, 49093, 49094, 49095
H2O + 3 S-Adenosyl-L-methionine + Mg-protoporphyrin IX 13-monomethyl ester <=> 3 L-Methionine + 3 H+ + 3 5'-Deoxyadenosine + 3,8-divinyl protochlorophyllide a
  49096, rxn52746; Rhea 49096, 49097, 49098, 49099
H2O + S-Adenosyl-L-methionine + Mg-protoporphyrin IX 13-monomethyl ester <=> L-Methionine + H+ + 5'-Deoxyadenosine + Mg-13(1)-hydroxyprotoporphyrin 13-monomethyl ester
  49100, rxn52747; Rhea 49100, 49101, 49102, 49103
S-Adenosyl-L-methionine + Mg-13(1)-hydroxyprotoporphyrin 13-monomethyl ester <=> L-Methionine + H+ + 5'-Deoxyadenosine + Mg-13(1)-oxoprotoporphyrin 13-monomethyl ester
  49104, rxn52748; Rhea 49104, 49105, 49106, 49107
S-Adenosyl-L-methionine + Mg-13(1)-oxoprotoporphyrin 13-monomethyl ester <=> L-Methionine + H+ + 5'-Deoxyadenosine + 3,8-divinyl protochlorophyllide a
  49108, rxn52749; Rhea 49108, 49109, 49110, 49111
2 S-Adenosyl-L-methionine + N-Adpt + Donor-H2 <=> S-Adenosyl-homocysteine + L-Methionine + 5'-Deoxyadenosine + N-Acetylphinothricin + Sulfur-Acceptors
  49128, rxn52750; Rhea 49128, 49129, 49130, 49131; not balanced as written (CI:-2)
S-Adenosyl-L-methionine + an adenosine in tRNA <=> S-Adenosyl-homocysteine + H+ + an N(1)-methyladenosine in tRNA
  49132, rxn52751; Rhea 49132, 49133, 49134, 49135; not balanced as written (CPDFORMERROR)
NADPH + O2 + H+ + L-methionyl-[protein] <=> H2O + NADP + L-methionyl-S-oxide-[protein]
  49136, rxn52752; Rhea 49136, 49137, 49138, 49139; not balanced as written (CPDFORMERROR)
2 H+ + dTDP-4-oxo-2,6-dideoxy-alpha-D-glucose + 2 reduced [2Fe-2S]-[ferredoxin] <=> H2O + dTDP-4-oxo-2,3,6-trideoxy-D-glucose + 2 oxidized [2Fe-2S]-[ferredoxin]
  49140, rxn52753; Rhea 49140, 49141, 49142, 49143; not balanced as written (CPDFORMERROR)
O2 + 1,4-cineole + reduced [NADPH--hemoprotein reductase] <=> H2O + H+ + 2-exo-hydroxy-1,4-cineole + oxidized [NADPH--hemoprotein reductase]
  49160, rxn52754; Rhea 49160, 49161, 49162, 49163; not balanced as written (CPDFORMERROR)
H2O + S-Adenosyl-L-methionine + a bacteriochlorophyllide c <=> L-Methionine + H+ + 5'-Deoxyadenosine + a 7(1)-hydroxybacteriochlorophyllide c
  49164, rxn52755; Rhea 49164, 49165, 49166, 49167
S-Adenosyl-L-methionine + 8-ethyl-12-methyl-3-vinylbacteriochlorophyllide d <=> S-Adenosyl-homocysteine + H+ + 8,12-diethyl-3-vinylbacteriochlorophyllide d
  49168, rxn52756; Rhea 49168, 49169, 49170, 49171
S-Adenosyl-L-methionine + 8,12-diethyl-3-vinylbacteriochlorophyllide d <=> S-Adenosyl-homocysteine + H+ + 12-ethyl-8-propyl-3-vinylbacteriochlorophyllide d
  49172, rxn52757; Rhea 49172, 49173, 49174, 49175
S-Adenosyl-L-methionine + 12-ethyl-8-propyl-3-vinylbacteriochlorophyllide d <=> S-Adenosyl-homocysteine + H+ + 12-ethyl-8-isobutyl-3-vinylbacteriochlorophyllide d
  49176, rxn52758; Rhea 49176, 49177, 49178, 49179
S-Adenosyl-L-methionine + a bacteriochlorophyllide d <=> S-Adenosyl-homocysteine + H+ + a bacteriochlorophyllide c
  49180, rxn52759; Rhea 49180, 49181, 49182, 49183
H2O + chlorophyllide a <=> CO2 + Methanol + 8-ethyl-12-methyl-3-vinylbacteriochlorophyllide d
  49184, rxn52760; Rhea 49184, 49185, 49186, 49187
a bacteriochlorophyllide d <=> H2O + a 3-vinylbacteriochlorophyllide d
  49188, rxn52761; Rhea 49188, 49189, 49190, 49191
O2 + 2 H+ + Calcitriol + 2 Reduced adrenodoxin <=> H2O + 2 Oxidized adrenodoxin + 1alpha,23S,25-trihydroxycholecalciferol
  49192, rxn52762; Rhea 49192, 49193, 49194, 49195; not balanced as written (CPDFORMERROR)
O2 + 2 H+ + 2 Reduced adrenodoxin + secalciferol <=> 2 H2O + 2 Oxidized adrenodoxin + 25-hydroxy-24-oxocalciol
  49196, rxn52763; Rhea 49196, 49197, 49198, 49199; not balanced as written (CPDFORMERROR)
O2 + 2 H+ + 2 Reduced adrenodoxin + 20S-hydroxycholecalciferol <=> H2O + 2 Oxidized adrenodoxin + 20S,24R-dihydroxycholecalciferol
  49204, rxn52764; Rhea 49204, 49205, 49206, 49207; not balanced as written (CPDFORMERROR)
O2 + 2 H+ + 2 Reduced adrenodoxin + 20S-hydroxycholecalciferol <=> H2O + 2 Oxidized adrenodoxin + 20S,24S-dihydroxycholecalciferol
  49208, rxn52765; Rhea 49208, 49209, 49210, 49211; not balanced as written (CPDFORMERROR)
O2 + 2 H+ + 2 Reduced adrenodoxin + 20S-hydroxycholecalciferol <=> H2O + 2 Oxidized adrenodoxin + 20S,25-dihydroxycholecalciferol
  49212, rxn52766; Rhea 49212, 49213, 49214, 49215; not balanced as written (CPDFORMERROR)
H2O + 2-keto-3-deoxy-D-glycero-D-galacto-nononate-9-phosphate => Phosphate + 3-deoxy-D-glycero-beta-D-galacto-non-2-ulopyranosonate
  49216, rxn52767; dG'0 -3.5 +/- 1.5 kcal/mol (dGPredictor); Rhea 49216, 49217, 49218, 49219
CTP + 3-deoxy-D-glycero-beta-D-galacto-non-2-ulopyranosonate => PPi + CMP-2-keto-3-deoxy-D-glycero-D-galacto-nononate
  49220, rxn52768; Rhea 49220, 49221, 49222, 49223
dTDP-4-oxo-2,6-dideoxy-alpha-D-glucose + Reduced flavodoxin <=> H2O + H+ + Oxidized flavodoxin + dTDP-4-oxo-2,3,6-trideoxy-D-glucose
  49224, rxn52769; Rhea 49224, 49225, 49226, 49227; not balanced as written (CPDFORMERROR)
H+ + Geranylgeranyl diphosphate + bacteriochlorophyllide a <=> PPi + geranylgeranyl-bacteriochlorophyllide a
  49228, rxn52770; Rhea 49228, 49229, 49230, 49231
NAD + Resolvin E1 <=> NADH + H+ + 18-oxo-resolvin E1
  49244, rxn52774; dG'0 6.4 +/- 0.3 kcal/mol (eQuilibrator); MetaCyc RXN-22267; Rhea 49244, 49245, 49246, 49247
H2O + caffeoylshikimate <=> H+ + Shikimate + Caffeate
  49264, rxn52779; Rhea 49264, 49265, 49266, 49267
O2 + 2 H+ + 2 Reduced adrenodoxin + 25-hydroxy-24-oxocalciol <=> H2O + 2 Oxidized adrenodoxin + 23S,25-dihydroxy-24-oxocholecalciferol
  49268, rxn52780; Rhea 49268, 49269, 49270, 49271; not balanced as written (CPDFORMERROR)
O2 + 1 alpha-hydroxyvitamin D3 + reduced [NADPH--hemoprotein reductase] <=> H2O + H+ + Calcitriol + oxidized [NADPH--hemoprotein reductase]
  49272, rxn52781; Rhea 49272, 49273, 49274, 49275; not balanced as written (CPDFORMERROR)
ATP + (R)-Lipoic acid + L-lysyl-[lipoyl-carrier protein] <=> PPi + AMP + H+ + (R)-N(6)-lipoyl-L-lysyl-[lipoyl-carrier protein]
  49288, rxn52782; Rhea 49288, 49289, 49290, 49291; not balanced as written (CPDFORMERROR)
H2O + a neolactoside IV(3)-alpha-GalNAc,IV(2)-alpha-Fuc-nLc4Cer(d18:0) <=> N-Acetyl-D-chondrosamine + a neolactoside IV(2)-alpha-Fuc-nLc4Cer(d18:0)
  49304, rxn52786; Rhea 49304, 49305, 49306, 49307
H2O + a neolactoside IV(2)-alpha-Fuc-nLc4Cer(d18:0) <=> L-Fucose + a neolactoside nLc4Cer(d18:0)
  49308, rxn52787; Rhea 49308, 49309, 49310, 49311
NAD + 2-trans,4-trans-xanthoxin <=> NADH + H+ + (+)-trans-ABA aldehyde
  49312, rxn52788; Rhea 49312, 49313, 49314, 49315
O2 + 2 H+ + beta-Cryptoxanthin + 2 reduced [2Fe-2S]-[ferredoxin] <=> H2O + (5R,6S)-5,6-epoxi-beta-cryptoxanthin + 2 oxidized [2Fe-2S]-[ferredoxin]
  49316, rxn52789; Rhea 49316, 49317, 49318, 49319; not balanced as written (CPDFORMERROR)
Violaxanthin <=> capsanthin-5,6-epoxide
  49320, rxn52790; Rhea 49320, 49321, 49322, 49323
capsanthin-5,6-epoxide <=> Capsorubin
  49324, rxn52791; Rhea 49324, 49325, 49326, 49327
O2 + 2 H+ + Spheroidene + 2 reduced [2Fe-2S]-[ferredoxin] <=> H2O + 2-hydroxyspheroidene + 2 oxidized [2Fe-2S]-[ferredoxin]
  49328, rxn52792; Rhea 49328, 49329, 49330, 49331; not balanced as written (CPDFORMERROR)
O2 + 2 H+ + 2-hydroxyspheroidene + 2 reduced [2Fe-2S]-[ferredoxin] <=> H2O + 2,2-dihydroxyspheroidene + 2 oxidized [2Fe-2S]-[ferredoxin]
  49332, rxn52793; Rhea 49332, 49333, 49334, 49335; not balanced as written (CPDFORMERROR)
O2 + 2 H+ + Spirilloxanthin + 2 reduced [2Fe-2S]-[ferredoxin] <=> H2O + 2-hydroxyspirilloxanthin + 2 oxidized [2Fe-2S]-[ferredoxin]
  49340, rxn52794; Rhea 49340, 49341, 49342, 49343; not balanced as written (CPDFORMERROR)
O2 + 2 H+ + 2-hydroxyspirilloxanthin + 2 reduced [2Fe-2S]-[ferredoxin] <=> H2O + 2,2-dihydroxyspirilloxanthin + 2 oxidized [2Fe-2S]-[ferredoxin]
  49344, rxn52795; Rhea 49344, 49345, 49346, 49347; not balanced as written (CPDFORMERROR)
O2 + 2 H+ + 2-Ketospirilloxanthin + 2 reduced [2Fe-2S]-[ferredoxin] <=> H2O + 2'-hydroxy-2-ketospirilloxanthin + 2 oxidized [2Fe-2S]-[ferredoxin]
  49352, rxn52796; Rhea 49352, 49353, 49354, 49355; not balanced as written (CPDFORMERROR)
O2 + 2 H+ + 2'-hydroxy-2-ketospirilloxanthin + 2 reduced [2Fe-2S]-[ferredoxin] <=> H2O + 2',2'-dihydroxy-2-ketospirilloxanthin + 2 oxidized [2Fe-2S]-[ferredoxin]
  49356, rxn52797; Rhea 49356, 49357, 49358, 49359; not balanced as written (CPDFORMERROR)
NADH + O2 + H+ + protodeoxyviolaceinate => H2O + NAD + protoviolaceinate
  49372, rxn52798; Rhea 49372, 49373, 49374, 49375
O2 + 12-hydroxyoctadecanoate + reduced [NADPH--hemoprotein reductase] <=> H2O + H+ + 12,18-dihydroxyoctadecanoate + oxidized [NADPH--hemoprotein reductase]
  49376, rxn52799; Rhea 49376, 49377, 49378, 49379; not balanced as written (CPDFORMERROR)
O2 + 5-hydroxy-(6E,8Z,11Z,14Z,17Z)-eicosapentaenoate + reduced [NADPH--hemoprotein reductase] <=> H2O + H+ + 5,20-dihydroxy-(6E,8Z,11Z,14Z,17Z)-eicosapentaenoate + oxidized [NADPH--hemoprotein reductase]
  49380, rxn52800; Rhea 49380, 49381, 49382, 49383; not balanced as written (CPDFORMERROR)
O2 + Ricinoleic acid + reduced [NADPH--hemoprotein reductase] <=> H2O + H+ + (12R),18-dihydroxy-(9Z)-octadecenoate + oxidized [NADPH--hemoprotein reductase]
  49384, rxn52801; Rhea 49384, 49385, 49386, 49387; not balanced as written (CPDFORMERROR)
O2 + 2 H+ + 2 Reduced adrenodoxin + 20S,23-dihydroxycholecalciferol <=> H2O + 2 Oxidized adrenodoxin + 20S,23,24-trihydroxycholecalciferol
  49392, rxn52802; Rhea 49392, 49393, 49394, 49395; not balanced as written (CPDFORMERROR)
O2 + 2 H+ + 2 Reduced adrenodoxin + 20S,23-dihydroxycholecalciferol <=> H2O + 2 Oxidized adrenodoxin + 20S,23,25-trihydroxycholecalciferol
  49396, rxn52803; Rhea 49396, 49397, 49398, 49399; not balanced as written (CPDFORMERROR)
Phosphate + [(1->2)-beta-D-mannosyl](n) <=> D-Mannose1-phosphate + [(1->2)-beta-D-mannosyl](n-1)
  49408, rxn52804; Rhea 49408, 49409, 49410, 49411; not balanced as written (CPDFORMERROR)
Lacto-N-biose + GDP-L-colitose <=> GDP + H+ + alpha-L-colitosyl-(1->2)-beta-D-galactosyl-(1->3)-N-acetyl-D-glucosamine
  49412, rxn52805; dG'0 -2.1 +/- 0.6 kcal/mol (eQuilibrator); Rhea 49412, 49413, 49414, 49415
Cholate + lithocholoyl-CoA <=> Choloyl-CoA + Lithocholate
  49432, rxn52806; dG'0 -0.0 +/- 0.0 kcal/mol (eQuilibrator); Rhea 49432, 49433, 49434, 49435
Cholate + Deoxycholoyl-CoA <=> Choloyl-CoA + Deoxycholate
  49436, rxn52807; dG'0 -0.0 +/- 0.0 kcal/mol (eQuilibrator); Rhea 49436, 49437, 49438, 49439
H2O + SQDG <=> 6-sulfo-alpha-D-quinovose + a 1,2-diacyl-sn-glycerol
  49452, rxn52808; Rhea 49452, 49453, 49454, 49455
UDP-6-sulfoquinovose + a 1,2-diacyl-sn-glycerol <=> UDP + H+ + SQDG
  49468, rxn52809; Rhea 49468, 49469, 49470, 49471
UDP-L-arabinofuranose + trans-4-hydroxy-L-prolyl-[protein] <=> UDP + H+ + O-(beta-L-arabinofuranosyl)-trans-4-hydroxy-L-prolyl-[protein]
  49472, rxn52810; Rhea 49472, 49473, 49474, 49475; not balanced as written (CPDFORMERROR)
O2 + 2-Oxoglutarate + an N(1)-methyladenosine in mRNA <=> CO2 + Succinate + Formaldehyde + an adenosine in mRNA
  49516, rxn52812; Rhea 49516, 49517, 49518, 49519; not balanced as written (CPDFORMERROR)
O2 + 2-Oxoglutarate + an N(6)-methyladenosine in mRNA <=> CO2 + Succinate + Formaldehyde + an adenosine in mRNA
  49520, rxn52813; Rhea 49520, 49521, 49522, 49523; not balanced as written (CPDFORMERROR)
O2 + 2-Oxoglutarate + an N(6)-methyl-2'-deoxyadenosine in DNA <=> CO2 + Succinate + Formaldehyde + a 2'-deoxyadenosine in DNA
  49524, rxn52814; Rhea 49524, 49525, 49526, 49527; not balanced as written (CPDFORMERROR)
H2O + (ethylene terephthalate)(n) <=> H+ + 4-[(2-hydroxyethoxy)carbonyl]benzoate + (ethylene terephthalate)(n-1)
  49528, rxn52815; Rhea 49528, 49529, 49530, 49531; not balanced as written (CPDFORMERROR)
H2O + N(omega)-(1-hydroxy-2-oxopropyl)-L-arginyl-[protein] <=> H+ + Lactate + L-Arginyl-protein
  49548, rxn52816; Rhea 49548, 49549, 49550, 49551; not balanced as written (CPDFORMERROR)
H2O + N(6)-(1-hydroxy-2-oxopropyl)-L-lysyl-[protein] <=> H+ + Lactate + L-lysyl-[protein]
  49552, rxn52817; Rhea 49552, 49553, 49554, 49555; not balanced as written (CPDFORMERROR)
H2O + S-(1-hydroxy-2-oxopropyl)-L-cysteinyl-[protein] <=> H+ + Lactate + L-cysteinyl-[protein]
  49556, rxn52818; Rhea 49556, 49557, 49558, 49559; not balanced as written (CPDFORMERROR)
Sedoheptulose7-phosphate => H2O + Phosphate + H+ + (R)-demethyl-4-deoxygadusol
  49560, rxn52819; Rhea 49560, 49561, 49562, 49563
S-Adenosyl-L-methionine + GTP + H+ + Donor-H2 <=> L-Methionine + 5'-Deoxyadenosine + Sulfur-Acceptors + (8S)-3',8-cyclo-7,8-dihydroguanosine 5'-triphosphate
  49576, rxn52820; Rhea 49576, 49577, 49578, 49579; not balanced as written (CI:-2)
(8S)-3',8-cyclo-7,8-dihydroguanosine 5'-triphosphate => PPi + cyclic pyranopterin phosphate
  49580, rxn52821; Rhea 49580, 49581, 49582, 49583
UDP-D-galactopyranose + an N-acylsphing-4-enine <=> UDP + H+ + N-acyl-D-galactosylsphing-4-enine
  49596, rxn52822; Rhea 49596, 49597, 49598, 49599
ATP + CoA + suberate <=> PPi + AMP + octanedioyl-CoA
  49600, rxn52823; dG'0 -3.2 +/- 1.6 kcal/mol (dGPredictor); Rhea 49600, 49601, 49602, 49603
Farnesyldiphosphate + 3,5-dimethylorsellinate => PPi + H+ + (3R)-3-farnesyl-6-hydroxy-2,3,5-trimethyl-4-oxocyclohexa-1,5-diene-1-carboxylate
  49632, rxn52824; Rhea 49632, 49633, 49634, 49635
NADH + O2 + H+ + protoviolaceinate => H2O + NAD + violaceinate
  49652, rxn52825; Rhea 49652, 49653, 49654, 49655
NADH + O2 + H+ + protodeoxyviolaceinate => H2O + NAD + deoxyviolaceinate
  49668, rxn52826; Rhea 49668, 49669, 49670, 49671
NADPH + O2 + H+ + L-methionyl(47)-[F-actin] <=> H2O + NADP + L-methionyl(47)-(R)-S-oxide-[F-actin]
  49676, rxn52827; Rhea 49676, 49677, 49678, 49679; not balanced as written (CPDFORMERROR)
NADH + O2 + H+ + 3-hydroxy-4-methylanthranilyl-[aryl-carrier protein] <=> H2O + NAD + 3,5-dihydroxy-4-methylanthranilyl-[aryl-carrier protein]
  49716, rxn52828; Rhea 49716, 49717, 49718, 49719; not balanced as written (CPDFORMERROR)
NADH + 2 O2 + 2 H+ + protoviolaceinate => 2 H2O + NAD + CO2 + 2-indolinone, 3-(2-(5-hydroxyindol-3-yl)-5-oxo-2-pyrrolin-4-ylidene)-
  49720, rxn52829; Rhea 49720, 49721, 49722, 49723
NADPH + 2 O2 + 2 H+ + protoviolaceinate => 2 H2O + NADP + CO2 + 2-indolinone, 3-(2-(5-hydroxyindol-3-yl)-5-oxo-2-pyrrolin-4-ylidene)-
  49728, rxn52830; Rhea 49728, 49729, 49730, 49731
NADH + 2 O2 + 2 H+ + protodeoxyviolaceinate => 2 H2O + NAD + CO2 + deoxyviolacein
  49736, rxn52831; Rhea 49736, 49737, 49738, 49739
NADPH + 2 O2 + 2 H+ + protodeoxyviolaceinate => 2 H2O + NADP + CO2 + deoxyviolacein
  49740, rxn52832; Rhea 49740, 49741, 49742, 49743
NADPH + 2 O2 + 2 H+ + protodeoxyviolaceinate => 2 H2O + NADP + CO2 + proviolacein
  49748, rxn52833; Rhea 49748, 49749, 49750, 49751
NADH + 2 O2 + 2 H+ + protodeoxyviolaceinate => 2 H2O + NAD + CO2 + proviolacein
  49752, rxn52834; Rhea 49752, 49753, 49754, 49755
Glycine + cerotoyl-CoA <=> CoA + H+ + N-hexacosanoylglycine
  49772, rxn52835; dG'0 -4.5 +/- 0.7 kcal/mol (eQuilibrator); Rhea 49772, 49773, 49774, 49775
Glycine + Behenoyl-CoA <=> CoA + H+ + N-docosanoylglycine
  49780, rxn52836; dG'0 -4.5 +/- 0.7 kcal/mol (eQuilibrator); Rhea 49780, 49781, 49782, 49783
Glycine + Icosanoyl-CoA <=> CoA + H+ + N-eicosanoylglycinate
  49792, rxn52837; dG'0 -4.5 +/- 0.7 kcal/mol (eQuilibrator); Rhea 49792, 49793, 49794, 49795
H2O + H+ + N-Acylglycine <=> Glycine + Carboxylic acid
  49796, rxn52838; Rhea 49796, 49797, 49798, 49799
n-Butanol + a_quinone <=> Butanal + a quinol
  49808, rxn52839; Rhea 49808, 49809, 49810, 49811
H2O + Hydrazine + 3 Fe(III)-[cytochrome c] <=> NH3 + 2 H+ + NO + 3 Fe(II)-[cytochrome c]
  49816, rxn52840; Rhea 49816, 49817, 49818, 49819; not balanced as written (CPDFORMERROR)
H+ + (5E)-tetradecenoyl-CoA + oxidized [electron-transfer flavoprotein] <=> Reduced electron-transferring flavoprotein + (2E,5E)-tetradecadienoyl-CoA
  49828, rxn52841; Rhea 49828, 49829, 49830, 49831; not balanced as written (CPDFORMERROR)
Carnitine + (5E)-tetradecenoyl-CoA <=> CoA + (5E)-tetradecenoyl-(R)-carnitine
  49836, rxn52842; dG'0 -0.7 +/- 0.4 kcal/mol (eQuilibrator); Rhea 49836, 49837, 49838, 49839
H2O + 2 a_quinone + (-)-DCA-C <=> H+ + (-)-DCA-CC + 2 a quinol
  49840, rxn52843; Rhea 49840, 49841, 49842, 49843
a_quinone + (-)-DCA-C <=> (-)-DCA-CL + a quinol
  49844, rxn52844; Rhea 49844, 49845, 49846, 49847
H2O + a_quinone + (-)-DCA-CL <=> H+ + (-)-DCA-CC + a quinol
  49848, rxn52845; Rhea 49848, 49849, 49850, 49851
(3E)-octenoyl-CoA <=> (2E)-Octenoyl-CoA
  49852, rxn52846; dG'0 -0.0 +/- 0.0 kcal/mol (eQuilibrator); Rhea 49852, 49853, 49854, 49855
O2 + Arachidonate + reduced [NADPH--hemoprotein reductase] <=> H2O + H+ + (14S,15R)-epoxy-(5Z,8Z,11Z)-eicosatrienoate + oxidized [NADPH--hemoprotein reductase]
  49856, rxn52847; Rhea 49856, 49857, 49858, 49859; not balanced as written (CPDFORMERROR)
O2 + Arachidonate + reduced [NADPH--hemoprotein reductase] <=> H2O + H+ + (14R,15S)-epoxy-(5Z,8Z,11Z)-eicosatrienoate + oxidized [NADPH--hemoprotein reductase]
  49860, rxn52848; Rhea 49860, 49861, 49862, 49863; not balanced as written (CPDFORMERROR)
H2O + 2 a_quinone + (+)-DCA-C <=> H+ + (+)-DCA-CC + 2 a quinol
  49864, rxn52849; Rhea 49864, 49865, 49866, 49867
a_quinone + (+)-DCA-C <=> (+)-DCA-CL + a quinol
  49868, rxn52850; Rhea 49868, 49869, 49870, 49871
H2O + a_quinone + (+)-DCA-CL <=> H+ + (+)-DCA-CC + a quinol
  49872, rxn52851; Rhea 49872, 49873, 49874, 49875
O2 + Arachidonate + reduced [NADPH--hemoprotein reductase] <=> H2O + H+ + (11S,12R)-epoxy-(5Z,8Z,14Z)-eicosatrienoate + oxidized [NADPH--hemoprotein reductase]
  49876, rxn52852; Rhea 49876, 49877, 49878, 49879; not balanced as written (CPDFORMERROR)
O2 + Arachidonate + reduced [NADPH--hemoprotein reductase] <=> H2O + H+ + (11R,12S)-epoxy-(5Z,8Z,14Z)-eicosatrienoate + oxidized [NADPH--hemoprotein reductase]
  49880, rxn52853; Rhea 49880, 49881, 49882, 49883; not balanced as written (CPDFORMERROR)
O2 + Arachidonate + reduced [NADPH--hemoprotein reductase] <=> H2O + H+ + (8R,9S)-epoxy-(5Z,11Z,14Z)-eicosatrienoate + oxidized [NADPH--hemoprotein reductase]
  49884, rxn52854; Rhea 49884, 49885, 49886, 49887; not balanced as written (CPDFORMERROR)
O2 + Arachidonate + reduced [NADPH--hemoprotein reductase] <=> H2O + H+ + (8S,9R)-epoxy-(5Z,11Z,14Z)-eicosatrienoate + oxidized [NADPH--hemoprotein reductase]
  49928, rxn52859; Rhea 49928, 49929, 49930, 49931; not balanced as written (CPDFORMERROR)
(3E,5Z)-octadienoyl-CoA <=> (2E,5Z)-octadienoyl-CoA
  49932, rxn52860; dG'0 0.0 +/- 0.0 kcal/mol (eQuilibrator); Rhea 49932, 49933, 49934, 49935
O2 + Arachidonate + reduced [NADPH--hemoprotein reductase] <=> H2O + H+ + 5,6-EET + oxidized [NADPH--hemoprotein reductase]
  49936, rxn52861; Rhea 49936, 49937, 49938, 49939; not balanced as written (CPDFORMERROR)
O2 + Arachidonate + reduced [NADPH--hemoprotein reductase] <=> H2O + H+ + 17-hydroxy-(5Z,8Z,11Z,14Z)-eicosatetraenoate + oxidized [NADPH--hemoprotein reductase]
  49968, rxn52862; Rhea 49968, 49969, 49970, 49971; not balanced as written (CPDFORMERROR)
O2 + Arachidonate + reduced [NADPH--hemoprotein reductase] <=> H2O + H+ + 16-hydroxy-(5Z,8Z,11Z,14Z)-eicosatetraenoate + oxidized [NADPH--hemoprotein reductase]
  49972, rxn52863; Rhea 49972, 49973, 49974, 49975; not balanced as written (CPDFORMERROR)
H2O + Butyryl-CoA => Adenosine 3-5-bisphosphate + 2 H+ + S-butanoyl-4'-phosphopantetheine
  49976, rxn52864; dG'0 -10.6 +/- 0.7 kcal/mol (eQuilibrator); Rhea 49976, 49977, 49978, 49979
H2O + Hexanoyl-CoA => Adenosine 3-5-bisphosphate + 2 H+ + hexanoyl-4'-phosphopantetheine
  49980, rxn52865; dG'0 -10.6 +/- 0.7 kcal/mol (eQuilibrator); Rhea 49980, 49981, 49982, 49983
3 O2 + 5 H+ + Cholestenone + 6 reduced [2Fe-2S]-[ferredoxin] <=> 4 H2O + (25R)-3-oxo-4-cholesten-26-oate + 6 oxidized [2Fe-2S]-[ferredoxin]
  49996, rxn52866; Rhea 49996, 49997, 49998, 49999; not balanced as written (CPDFORMERROR)
H2O + Octanoyl-CoA => Adenosine 3-5-bisphosphate + 2 H+ + S-octanoyl-4'-phosphopantetheine
  50016, rxn52867; dG'0 -10.6 +/- 0.7 kcal/mol (eQuilibrator); Rhea 50016, 50017, 50018, 50019
H2O + Decanoyl-CoA => Adenosine 3-5-bisphosphate + 2 H+ + decanoyl-4'-phosphopantetheine
  50020, rxn52868; dG'0 -10.6 +/- 0.7 kcal/mol (eQuilibrator); Rhea 50020, 50021, 50022, 50023
H2O + Lauroyl-CoA => Adenosine 3-5-bisphosphate + 2 H+ + S-dodecanoyl-4'-phosphopantetheine
  50024, rxn52869; dG'0 -10.6 +/- 0.7 kcal/mol (eQuilibrator); Rhea 50024, 50025, 50026, 50027
H2O + Myristoyl-CoA => Adenosine 3-5-bisphosphate + 2 H+ + tetradecanoyl-4'-phosphopantetheine
  50028, rxn52870; dG'0 -10.6 +/- 0.7 kcal/mol (eQuilibrator); Rhea 50028, 50029, 50030, 50031
H2O + Palmitoyl-CoA => Adenosine 3-5-bisphosphate + 2 H+ + S-hexadecanoyl-4'-phosphopantetheine
  50032, rxn52871; Rhea 50032, 50033, 50034, 50035
H2O + Choloyl-CoA => Adenosine 3-5-bisphosphate + 2 H+ + S-choloyl-4'-phosphopantetheine
  50036, rxn52872; Rhea 50036, 50037, 50038, 50039
H2O + 3alpha,7alpha,12alpha-trihydroxy-5beta-cholestan-26-oyl-CoA => Adenosine 3-5-bisphosphate + 2 H+ + 3alpha,7alpha,12alpha-trihydroxy-5beta-cholestan-26-oyl-4'-phosphopantetheine
  50040, rxn52873; Rhea 50040, 50041, 50042, 50043
H2O + an acyl-CoA <=> Adenosine 3-5-bisphosphate + 2 H+ + an acyl-4'-phosphopantetheine
  50044, rxn52874; Rhea 50044, 50045, 50046, 50047
O2 + (5Z,8Z,11Z)-eicosatrienoate + reduced [NADPH--hemoprotein reductase] <=> H2O + H+ + 19-hydroxy-(5Z,8Z,11Z)-eicosatrienoate + oxidized [NADPH--hemoprotein reductase]
  50076, rxn52882; Rhea 50076, 50077, 50078, 50079; not balanced as written (CPDFORMERROR)